Organism: Moorella thermoacetica (strain ATCC 39073 / JCM 9320)

Sub-pathway: L-leucine from 3-methyl-2-oxobutanoate
Step 2 of 4: 3-isopropylmalate dehydratase large subunit, gene leuC (Moth_2254), UniProt Q2RG98, EC 4.2.1.33
  (2R,3S)-3-isopropylmalate = (2S)-2-isopropylmalate [RHEA:32287]
  Cofactors: [4Fe-4S] cluster
  Evidence for the pathway: by sequence model
Step 2 of 4: 3-isopropylmalate dehydratase small subunit, gene leuD (Moth_2253), UniProt Q2RG99, EC 4.2.1.33
  (2R,3S)-3-isopropylmalate = (2S)-2-isopropylmalate [RHEA:32287]
  Function: Catalyzes the isomerization between 2-isopropylmalate and 3-isopropylmalate, via the formation of 2-isopropylmaleate.
  Evidence for the pathway: by sequence model
Step 3 of 4: 3-isopropylmalate dehydrogenase, gene leuB (Moth_2252), UniProt Q2RGA0, EC 1.1.1.85
  (2R,3S)-3-isopropylmalate + NAD(+) = 4-methyl-2-oxopentanoate + CO2 + NADH [RHEA:32271]
  Cofactors: Mg(2+), Mn(2+)
  Location: Cytoplasm
  Function: Catalyzes the oxidation of 3-carboxy-2-hydroxy-4-methylpentanoate (3-isopropylmalate) to 3-carboxy-4-methyl-2-oxopentanoate. The product decarboxylates to 4-methyl-2 oxopentanoate.
  Evidence for the pathway: by sequence model

Pathway: L-leucine biosynthesis (amino-acid biosynthesis) in Moorella thermoacetica (strain ATCC 39073 / JCM 9320).
